EC 3.1.1.5: lysophospholipase (BRENDA) (part 1 of 6)
BRENDA pathways: lipid metabolism
KEGG pathways: Biosynthesis of unsaturated fatty acids; Fatty acid elongation; Glycerophospholipid metabolism
MetaCyc pathways: bacterial bioluminescence; cutin biosynthesis; monoacylglycerol metabolism (yeast); phosphatidylcholine acyl editing; phospholipases; phospholipid remodeling (phosphatidylcholine, yeast); phospholipid remodeling (phosphatidylethanolamine, yeast); sporopollenin precursors biosynthesis; stearate biosynthesis I (animals); stearate biosynthesis III (fungi); suberin monomers biosynthesis

Protein:
- Schizosaccharomyces pombe, Penicillium chrysogenum, Saccharomyces cerevisiae, Homo sapiens, Oryctolagus cuniculus, Hordeum vulgare, Rattus norvegicus, Acanthamoeba castellanii, Bos taurus, Mycobacterium lepraemurium, Candida albicans, Mus musculus, Cavia porcellus, Sus scrofa, Mycobacterium leprae, Pseudomonas aeruginosa, Cryptococcus neoformans, Legionella pneumophila, Vibrio sp., Cryptococcus gattii VGIII, Legionella pneumophila JR32, Katsuwonus pelamis, Meleagris gallopavo, Bacillus subtilis, Vibrio cholerae serotype O1, Clonorchis sinensis, Thermocrispum sp. RD004668, Caldibacillus thermoamylovorans, Caldibacillus thermoamylovorans BHK67, Spiroplasma eriocheiris [Oishi 1996, Takeuchi 1988, Ichimasa 1985, Jarvis 1984, Ichimasa 1984, Gross 1983, Baisted 1982, Van den Bosch 1981, Sugatani 1980, Sugatani 1978, Victoria 1975, Van den Bosch 1973, De Jong 1973, Kawasaki 1973, Maeda 1996, Tojo 1998, Sugimoto 1996, Mirbod 1995, Wang 1999, Toyoda 1999, Ackerman 1993, Delagebeaudeuf 1998, Gross 1991, Sugimoto 1994, Sunaga 1995]
- further papers [Prabhakaran 1996, Pind 1991, Takahashi 1991, Ottolenghi 2002, Tamura 2004, Chen 2000, Baker 2000, Wang 2000, Flieger 2001, Alasnier 2000, Quistad 2004, Shanado 2004, Taniyama 2005, Wright 2004, Flieger 2004, Broich 2006, Hirano 2004, Gauster 2005, Douard 2004, Jones 2007, Koehler 2006, Kwatia 2007, Ng 2006, Banerji 2008, Kienesberger 2008]
- further papers [Yamashita 2009, Hung 2010, Masayama 2010, Satou 2010, Pride 2014, Karamitros 2014, Zhang 2013, Kovacic 2013, Yamaura 2018, Sharma 2018, Zhu 2017, Zhou 2017, Zhou 2016]
- 2 enzyme forms: phospholipase B1 and phospholipase B2; Saccharomyces cerevisiae [Witt 1984]
- K-12; Escherichia coli [Karasawa 1985, Doi 1975]
- ecotype Col-0; Arabidopsis thaliana [Gao 2010]
- isolate Pb18; Paracoccidioides brasiliensis [Soares 2010]
- lysophospholipase I and II; Mus musculus [Zhang 1988]
- lysophospholipase I and lysophospholipase II; Bos taurus [De Jong 1974]
- native enzyme and modified enzyme that is generated by the introduction of some nicks into the native type of enzyme; Penicillium chrysogenum [Takeuchi 1987]
- the genome encodes five phospholipase B genes; Candida albicans [Koehler 2006]
- the genome encodes three phospholipase B genes; Saccharomyces cerevisiae [Koehler 2006]
- var. Advance, at least 3 enzymatic forms: PLP I, PLP II and PLP II'; Hordeum vulgare [Fujikura 1985]
- var. grubii H99 wild-type strain and its PLB1 deletion mutant strain (the _plb1 strain); Cryptococcus neoformans [Wright 2007]
- var. grubii, strain H99; Cryptococcus neoformans [Wright 2004]
- CLC (Q05315); Homo sapiens [Kwatia 2007]
- LYPLA1 (Q6IAQ1); Homo sapiens [Hirano 2009]
- Lypla2 (Q9WTL7); Mus musculus [Satou 2010]
- LysoPL (D2T083); Taiwanofungus camphoratus [Hsu 2009]
- NTE (B0FLU6) (adult Beijing white laying hen); Gallus gallus [Hou 2008]
- PF2003 (Q8TZI9); Pyrococcus furiosus [Chandrayan 2008]
- plaA (Q8GNM7); Legionella pneumophila [Flieger 2002]
- PLB (O59863); Kluyveromyces lactis [Oishi 1999]
- plb (Q7Z8L3); Cyberlindnera jadinii [Fujino 2006]
- plb (Q939K7); Moraxella bovis [Farn 2001, Shiell 2007]
- Plb1 (Q3TTY0) (membrane-associated precursor); Mus musculus [Read 2007]
- plb1 (Q96WX0); Cryptococcus gattii VGIII [Koehler 2006]
- PLB1 (Q9P8P2) (precursor; serotype A H99); Cryptococcus neoformans [Ganendren 2006]
- plb3 (B0XZV8), plb1 (B0Y665), plb2 (Q9P8P4); Aspergillus fumigatus [Koehler 2006]
- PLBD1 (Q6P4A8); Homo sapiens [Xu 2009]
- Q8NKD2 (var. grubii); Cryptococcus neoformans [Coe 2003]
- Q9U8F2 (Q9U8F2: enzyme exhibits the GXSXG consensus active site characteristic of serine proteases, esterases, and lipases, and includes the catalytic triad motif of SerAspHis residues characteristic of serine hydrolases. Three-dimensional structural predictions indicate that the putative catalytic triad formed by these three residues is located at the alpha/beta-hydrolase fold characteristic of the lipases and esterases); Schistosoma japonicum [Fan 2007]
- tesA (P0ADA1); Escherichia coli [Lo 2005, Lee 2007]
- TK0999 (Q5JIE9); Thermococcus kodakarensis [Cui 2012]
- W8R447; Ovis aries [Liu 2016]

Natural substrates and products:
- acyl-CoA-binding protein 2 can bind both lysophosphatidylcholine and lysophospholipase 2 to promote the degradation of lysophosphatidylcholine in response to Cd2+-induced oxidative stress; Arabidopsis thaliana [Gao 2010]
- combined activities of secretory phospholipases and eosinophil lysophospholipases induce pulmonary surfactant dysfunction by phospholipid hydrolysis; Mus musculus, Homo sapiens [Kwatia 2007]
- global regulatory proteins LetA and RpoS control lysophospholipase A; Legionella pneumophila, Legionella pneumophila JR32 [Broich 2006]
- hydrolyzes sn-1 esters in lysophosphatidylcholine and lysophosphatidic acid; Mus musculus [Kienesberger 2008]
- loss of lysophospholipase 3 increases atherosclerosis in apolipoprotein E-deficient mice. Even in a severe model of atherosclerosis, LCAT-like lysophospholipase exhibits a protective effect on atheroma formation at all stages and throughout the aortic tree in mice fed on normal diet; Mus musculus [Taniyama 2005]
- phospholipase B is necessary for the initiation of pulmonary infection by Cryptpococcus neoformans and for dissemination from the lung via the lymphatics. PLB1 plays a role in the binding of Cryptpococcus neoformans to host lung epithelial cells, possibly due to production of fatty acids from plasma memrane and/or surfactant by PLB activity; Cryptococcus neoformans [Ganendren 2006]
- phospholipase B1 is implicated in transcellular metabolism of macrophage-derived lipids. During both logarithmic and stationary phases of growth, the physiologically relevant phospholipids, dipalmitoyl phosphatidylcholine (DPPC) and dioleoyl phosphatidylcholine, are taken up and metabolized via PLB1; Cryptococcus neoformans [Wright 2007]
- the function of the enzyme is directed to the disposal of the starch inclusion lipids during their release from the starch matrix during germination; Hordeum vulgare [Fujikura 1985]
- 1-acyl-2-lysophosphatidylcholine + H2O -> fatty acid + glycerophosphocholine; Schistosoma japonicum [Fan 2007]
- 1-monopalmitoyllysophosphatidylglycerol + H2O -> glycerophosphoglycerol + palmitic acid; Legionella pneumophila [Flieger 2002]
- 1-palmitoyl-2-lysophosphatidylcholine + H2O -> glycerophosphocholine + palmitic acid; Legionella pneumophila [Flieger 2001]
- 1-palmitoyl-sn-glycero-3-phosphocholine + H2O -> glycerophosphocholine + palmitate; Legionella pneumophila [Flieger 2002]
- 2-lysophosphatidylcholine + H2O -> glycerophosphocholine + a carboxylate; Rattus norvegicus, Pseudomonas aeruginosa, Cryptococcus neoformans, Oryctolagus cuniculus, Homo sapiens, Legionella pneumophila, Moraxella bovis, Mus musculus, Vibrio sp., Vibrio cholerae serotype O1, Clonorchis sinensis, Thermocrispum sp. RD004668, Ovis aries [Ottolenghi 2002, Tamura 2004, Chen 2000, Baker 2000, Wang 2000, Coe 2003, Flieger 2002, Flieger 2001, Farn 2001, Alasnier 2000, Quistad 2004, Xu 2009, Pride 2014, Zhang 2013, Yamaura 2018, Liu 2016, Zhou 2017, Zhou 2016]
- lysophosphatidylcholine + H2O -> glycerophosphorylcholine + a carboxylate (lysophospholipase A activity); Legionella pneumophila [Banerji 2008]
- phosphatidylcholine + H2O -> lysophosphatidylcholine + a carboxylate; Cryptococcus neoformans, Moraxella bovis [Chen 2000, Farn 2001]

Substrates and products:
- LipC cleaves both ester linkages of the sn-1 and sn-2 positions of phospholipids (phospholipase B activity); Bacillus subtilis [Masayama 2010]
- PLB1 shows phospholipase B activity, lysophospholipase activity and transacylase activity; Cryptococcus gattii VGIII [Wright 2004]
- enzyme encoded by the gene plaB is a phospholipase A and a lysophospholipase A; Legionella pneumophila [Flieger 2004]
- human 60-kDa lysophospholipase contains an N-terminal L-asparaginase domain that is allosterically regulated by L-asparagine; Homo sapiens [Karamitros 2014]
- lysophospholipase activity of lysophosphatidylcholine/transacylase is smaller than the transacylase activity; Katsuwonus pelamis [Hirano 2004]
- no activity with tributyrin, tricaprilin or triolein; Bacillus subtilis [Masayama 2010]
- no transacylase activity; Sus scrofa [Sunaga 1995]
- substrate specificities of Escherichia coli thioesterase I/protease I/lysophospholipase L1 are governed by its switch loop movement; Escherichia coli [Lo 2005]
- the LPL1 protein only possesses lysophospholipase and transacylase activity; Cryptococcus neoformans, Cryptococcus gattii VGIII [Wright 2004]
- 1,2,3-trioleoyl-sn-glycerol + H2O -> ?; Rattus norvegicus [Sugimoto 1996]
- 1,2,3-trioleoyl-sn-glycerol + H2O -> ? (weak); Bos taurus [De Jong 1973]
- 1,2-didecanoyl-sn-glycero-3-phosphocholine + H2O -> ?; Penicillium chrysogenum [Sugatani 1980]
- 1,2-didecanoylphosphatidylcholine + H2O -> ?; Homo sapiens [Xu 2009]
- 1,2-didodecanoyl-sn-glycero-3-phosphocholine + H2O -> ?; Taiwanofungus camphoratus [Hsu 2009]
- 1,2-dioctanoyl-sn-glycero-3-phosphocholine + H2O -> ?; Penicillium chrysogenum, Bos taurus [Sugatani 1980, De Jong 1973]
- 1,2-dioleoylglycerol + H2O -> ?; Rattus norvegicus [Tojo 1998]
- 1,2-dioleoylphosphatidylcholine + H2O -> monooleoyl-lysophosphatidylcholine + oleic acid (129% of activity with 1,2-dipalmitoylphosphatidylcholine); Cryptococcus neoformans [Chen 2000]
- 1,2-dioleoylphosphatidylethanolamine + H2O -> monooleoyl-lysophosphatidylethanolamine + oleic acid (product: 33.5% of activity with 1,2-dipalmitoylphosphatidylcholine); Cryptococcus neoformans [Chen 2000]
- 1,2-dioleoylphosphatidylserine + H2O -> monooleoyl-lysophosphatidylserine + oleic acid (product: 22.5% of activity with 1,2-dipalmitoylphosphatidylcholine); Cryptococcus neoformans [Chen 2000]
- 1,2-dipalmitoyl-sn-glycero-3-phosphocholine + H2O -> 1-palmitoyl-sn-glycero-3-phosphocholine + palmitate; Cryptococcus neoformans [Chen 2000]
- 1,2-dipalmitoyl-sn-glycero-3-phosphocholine + H2O -> ?; Penicillium chrysogenum, Rattus norvegicus, Taiwanofungus camphoratus [Sugatani 1980, Tojo 1998, Hsu 2009]
- 1,2-dipalmitoylphosphatidylcholine + H2O -> ?; Cryptococcus neoformans, Homo sapiens [Chen 2000, Xu 2009]
- 1,2-palmitylphosphatidylcholine + H2O -> 1-palmityl-lysophosphatidylcholine + palmitic acid (low activity after activating of ExoU with an unknown eukaryotic cell factor); Pseudomonas aeruginosa [Tamura 2004]
- 1-acyl-2-oleoyl-phosphatidylcholine + H2O -> ?; Mycobacterium lepraemurium [Maeda 1996]
- 1-acyl-glycerophosphoglycerol + H2O -> fatty acid + glcyerophosphoglycerol; Escherichia coli [Karasawa 1985]
- 1-acyl-lysophosphatidylcholine + 1-alkyllysophosphatidylcholine -> 1-alkyl-2-acyl-phosphatidylcholine + glycerylphosphocholine; Candida albicans [Takahashi 1991]
- 1-acyl-sn-glycero-3-phosphate + H2O -> fatty acid + glyceryl phosphate; Bos taurus [De Jong 1973]
- 1-acyl-sn-glycero-3-phospho-myo-inositol -> fatty acid + glycero-3-phospho-myo-inositol; Sus scrofa [Sunaga 1995]
- 1-acyl-sn-glycero-3-phospho-myo-inositol -> fatty acid + glycero-3-phospho-myo-inositol (weak); Rattus norvegicus [Sugimoto 1994]
- 1-acyl-sn-glycero-3-phosphocholine + H2O -> fatty acid + glycero-3-phosphocholine; Escherichia coli, Saccharomyces cerevisiae, Bos taurus [Karasawa 1985, Ichimasa 1985, Ichimasa 1984, Van den Bosch 1973, De Jong 1973]
- 1-acyl-sn-glycero-3-phosphoserine + H2O -> fatty acid + glycerophosphoserine; Bos taurus, Rattus norvegicus, Sus scrofa [De Jong 1973, Sugimoto 1994, Sunaga 1995]
- 1-acylglycerophosphoethanolamine + H2O -> fatty acid + glycerylphosphoethanolamine; Escherichia coli, Bos taurus [Karasawa 1985, Doi 1975, De Jong 1973]
- 1-arachidonoyl-2-lysophosphatidylcholine + H2O -> ?; Sus scrofa [Hung 2010]
- 1-arachidonoyl-2-lysophosphatidylcholine + H2O -> lysophosphatidylcholine + arachidonic acid; Sus scrofa [Hung 2010]
- 1-docosahexaenoyl-2-lysophosphatidylcholine + H2O -> ?; Sus scrofa [Hung 2010]
- 1-dodecanoyl-sn-glycero-3-phosphocholine + H2O -> ?; Taiwanofungus camphoratus [Hsu 2009]
- 1-hexanoyl-2-lysophosphatidylcholine + H2O -> ?; Sus scrofa [Hung 2010]
- 1-hexanoyl-2-lysophosphatidylcholine + H2O -> glycerophosphocholine + hexanoate; Escherichia coli [Lee 2007]
- 1-hexyl-glycerophosphocholine + H2O -> hexanoate + glycerophosphocholine; Pseudomonas aeruginosa [Kovacic 2013]
- 1-lauroyl lysophosphatidylcholine + H2O -> ?; Sus scrofa [Hung 2010]
- 1-lauroyl-2-lysophosphatidylcholine + H2O -> ?; Sus scrofa [Hung 2010]
- 1-lauroyl-sn-glycero-3-phosphocholine + H2O -> lauric acid + sn-glycero-3-phosphocholine; Mus musculus [Toyoda 1999]
- 1-lauryl-glycerophosphocholine + H2O -> laurate + glycerophosphocholine; Pseudomonas aeruginosa [Kovacic 2013]
- 1-linoleoyl-2-lysophosphatidylcholine + H2O -> ?; Sus scrofa [Hung 2010]
- 1-linoleoyl-2-lysophosphatidylcholine + H2O -> lysophosphatidylcholine + linoleic acid; Sus scrofa [Hung 2010]
- 1-linoleoyl-sn-glycero-3-phosphocholine + H2O -> linoleic acid + glycerophosphorylcholine; Mus musculus [Toyoda 1999]
- 1-monopalmitoylglycerol + H2O -> glycerol + palmitic acid (product: lipase activity of LPLA); Legionella pneumophila [Flieger 2001]
- 1-myristoyl-2-(4-nitrophenylsuccinyl) phosphatidylcholine + H2O -> ? (substrate for Lp-PLA2); Thermocrispum sp. RD004668 [Yamaura 2018]
- 1-myristoyl-2-lysophosphatidylcholine + H2O -> ?; Sus scrofa [Hung 2010]
- 1-myristoyl-2-lysophosphatidylcholine + H2O -> lysophosphatidylcholine + myristic acid; Sus scrofa [Hung 2010]
- 1-myristoyl-sn-glycero-3-phosphocholine + H2O -> myristic acid + sn-glycero-3-phosphocholine; Mus musculus [Toyoda 1999]
- 1-O-hexadecyl-2-acetyl-rac-glycero-3-phosphocholine + H2O -> 1-O-hexadecyl-2-hydroxy-sn-glycero-3-phosphocholine + ? (substrate for Lp-PLA2); Thermocrispum sp. RD004668 [Yamaura 2018]
- 1-O-hexadecyl-2-hydroxy-sn-glycero-3-phosphocholine + H2O -> 1-(1-hexadecyl)-sn-glycero-3-phosphate + choline (substrate for LysoPLD); Thermocrispum sp. RD004668 [Yamaura 2018]
- 1-octanoyl-sn-glycero-3-phosphocholine + H2O -> octanoic acid + sn-glycero-3-phosphocholine; Bos taurus [De Jong 1973]
- 1-oleoyl lysophosphatidylcholine + H2O -> ?; Sus scrofa [Hung 2010]
- 1-oleoyl lysophosphatidylcholine + H2O -> glycerophosphocholine + oleate (30% of the activity with 1-palmitoyl lysophosphatidylcholine, LPL1); Cryptococcus gattii VGIII [Wright 2004]
- 1-oleoyl-2-acetyl-sn-glycero-3-phosphocholine + H2O -> ?; Rattus norvegicus [Sugimoto 1996, Sugimoto 1994]
- 1-oleoyl-2-lysophosphatidylcholine + H2O -> ?; Sus scrofa [Hung 2010]
- 1-oleoyl-2-lysophosphatidylcholine + H2O -> glycerophosphocholine + oleate; Escherichia coli [Lee 2007]
- 1-oleoyl-2-lysophosphatidylcholine + H2O -> glycerophosphocholine + oleic acid; Mycobacterium lepraemurium [Maeda 1996]
- 1-oleoyl-2-lysophosphatidylcholine + H2O -> glycerophosphorylcholine + oleic acid (30% of the activity with 1-palmitoyl lysophosphatidylcholine at pH 5.0, 667% of the activity with 1-palmitoyl lysophosphatidylcholine at pH 7.0); Cryptococcus gattii VGIII [Wright 2004]
- 1-oleoyl-glycerophosphocholine + H2O -> oleate + glycerophosphocholine; Pseudomonas aeruginosa [Kovacic 2013]
- 1-oleoyl-lysophosphatidylcholine + H2O -> glycerophosphorylcholine + oleic acid (194% of activity with 1-palmitoyl-lysophosphatidylcholine); Cryptococcus neoformans [Chen 2000]
- 1-oleoyl-sn-glycero-3-phosphocholine + H2O -> oleic acid + glycerophosphorylcholine; Rattus norvegicus, Mus musculus, Sus scrofa [Sugimoto 1996, Toyoda 1999, Sugimoto 1994, Sunaga 1995]
- 1-oleoyl-sn-glycero-3-phosphoethanolamine + H2O -> oleic acid + glycero-3-phosphoethanolamine; Rattus norvegicus, Mus musculus, Sus scrofa [Sugimoto 1996, Toyoda 1999, Sunaga 1995]
- 1-oleoyl-sn-glycero-3-phosphoethanolamine + H2O -> oleic acid + glycero-3-phosphoethanolamine (weak); Rattus norvegicus [Sugimoto 1994]
- 1-palmitoyl lysophosphatidylcholine + H2O -> ?; Sus scrofa [Hung 2010]
- 1-palmitoyl lysophosphatidylcholine + H2O -> glycerophosphocholine + palmitate; Homo sapiens [Hirano 2009]
- 1-palmitoyl lysophosphatidylcholine + H2O -> glycerophosphocholine + palmitate (preferred substrate, LPL1); Cryptococcus gattii VGIII [Wright 2004]
- 1-palmitoyl lysophosphatidylcholine + H2O -> glycerophosphocholine + palmitic acid; Cryptococcus gattii VGIII [Wright 2004]
- 1-palmitoyl-2-acetyl-sn-glycero-3-phosphocholine + H2O -> ?; Mus musculus, Rattus norvegicus [Toyoda 1999, Sugimoto 1994]

References:
[Oishi 1996] Oishi, H.; Tsuda, S.; Watanabe, Y.; Tamai, Y. Purification and some properties of phospholipase B from Schizosaccharomyces pombe (1996), Biosci. Biotechnol. Biochem., 60, 1087-1092.
[Witt 1984] Witt, W.; Schweingruber, M.E.; Mertsching, A. Phospholipase B from the plasma membrane of Saccharomyces cerevisiae (1984), Biochim. Biophys. Acta, 795, 108-116.
[Takeuchi 1988] Takeuchi, Y. Interaction of Penicillium notatum phospholipase B with divalent cations (1988), Biochim. Biophys. Acta, 960, 157-163.
[Oishi 1999] Oishi, H.; Morimoto, T.; Watanabe, Y.; Tamai, Y. Purification and characterization of phospholipase B from Kluyveromyces lactis, and cloning of phospholipase B gene (1999), Biosci. Biotechnol. Biochem., 63, 83-90.
[Takeuchi 1987] Takeuchi, Y.; Okumura, T.; Sugatani, J.; Saito, K. Molecular relationship between two types of phospholipase B from Penicillium notatum and reconstitution of active enzyme from its peptide fragments (1987), Arch. Biochem. Biophys., 252, 206-217.
[Fujikura 1985] Fujikura, Y.; Baisted, D. Purification and characterization of a basic lysophospholipase in germinating barley (1985), Arch. Biochem. Biophys., 243, 570-578.
[Karasawa 1985] Karasawa, K.; Kudo, I.; Kobayashi, T.; Sa-Eki, T.; Inoue, K.; Nojima, S. Purification and characterization of lysophospholipase L2 of Escherichia coli K-12 (1985), J. Biochem., 98, 1117-1125.
[Ichimasa 1985] Ichimasa, M.; Shiobara, M. Purification and some properties of soluble phospholipase B from baker's yeast (Saccharomyces cerevisiae) (1985), Agric. Biol. Chem., 49, 1083-1089.
[Jarvis 1984] Jarvis, A.A.; Cain, C.; Dennis, E.A. Purification and characterization of a lysophospholipase from human amniotic membranes (1984), J. Biol. Chem., 259, 15188-15195.
[Ichimasa 1984] Ichimasa, M.; Morooka, T.; Niimura, T. Purification and properties of a membrane-bound phospholipase B from baker's yeast (Saccharomyces cerevisiae) (1984), J. Biochem., 95, 137-145.
[Gross 1983] Gross, R.W.; Sobel, B.E. Rabbit myocardial cytosolic lysophospholipase. Purification, characterization, and competitive inhibition by L-palmitoyl carnitine (1983), J. Biol. Chem., 258, 5221-5226.
[Baisted 1982] Baisted, D.J.; Stroud, F. Soluble and particulate lysophospholipase in the aleurone and endosperm of germinating barley (1982), Phytochemistry, 21, 29-31.
[Van den Bosch 1981] Van den Bosch, H.; Vianen, G.M.; van Heusden, G.P.H. Lysophospholipase-transacylase from rat lung (1981), Methods Enzymol., 71, 513-521.
[Sugatani 1980] Sugatani, J.; Okumura, T.; Saito, K. Studies of a phospholipase B from Penicillium notatum. Substrate specificity and properties of active site (1980), Biochim. Biophys. Acta, 620, 372-386.
[Sugatani 1978] Sugatani, J.; Kawasaki, N.; Saito, K. Studies on a phospholipase B from Penicillium notatum. Substrate specificity (1978), Biochim. Biophys. Acta, 529, 29-37.
[Victoria 1975] Victoria, E.J.; Korn, E.D. Plasma membrane and soluble lysophospholipases of Acanthamoeba castellanii (1975), Arch. Biochem. Biophys., 171, 255-258.
[Doi 1975] Doi, O.; Nojima, S. Lysophospholipase of Escherichia coli (1975), J. Biol. Chem., 250, 5208-5214.
[Van den Bosch 1973] Van den Bosch, H.; Aarsman, A.J.; de Jong, J.G.; van Deenen, L.L.M. Studies on lysophospholipases. I. Purification and some properties of a lysophospholipase from beef pancreas (1973), Biochim. Biophys. Acta, 296, 94-104.
[De Jong 1973] De Jong, J.G.N.; van den Bosch, H.; Aarsman, A.J.; van Deenen, L.L.M. Studies on lysophospholipases. II. Substrate specificity of a lysolecithin hydrolyzing carboxylesterase from beef pancreas (1973), Biochim. Biophys. Acta, 296, 105-115.
[Kawasaki 1973] Kawasaki, N.; Saito, K. Purification and some properties of lysophospholipase from Penicillium notatum (1973), Biochim. Biophys. Acta, 296, 426-430.
[Maeda 1996] Maeda, S Kashiwabara, Y.: Purification and properties of a membrane-bound phospholipase B from Mycobacterium lepraemurium (1996), Biochim. Biophys. Acta, 1303, 31-38.
[Tojo 1998] Tojo, H.; Ichida, T.; Okamoto, M. Purification and characterization of a catalytic domain of rat intestinal phospholipase B/lipase associated with brush border membranes (1998), J. Biol. Chem., 273, 2214-2221.
[De Jong 1974] De Jong, J.G.N.; van den Bosch, H.; Rijken, D.; van Deenen, L.L.M. Studies on lysophospholipases. III. The complete purification of two proteins with lysophospholipase activity from beef liver (1974), Biochim. Biophys. Acta, 369, 50-63.
[Sugimoto 1996] Sugimoto, H.; Hayashi, H.; Yamashita, S. Purification, cDNA cloning, and regulation of lysophospholipase from rat liver (1996), J. Biol. Chem., 271, 7705-7711.
[Mirbod 1995] Mirbod, F.; Banno, Y.; Ghannoum, M.A.; Ibrahim, A.S.; Nakashima, S.; Kitajima, Y.; Cole, G.T.; Nozawa, Y. Purification and characterization of lysophospholipase-transacylase (h-LPTA) from a highly virulant strain of Candida albicans (1995), Biochim. Biophys. Acta, 1257, 181-188.
[Wang 1999] Wang, A.; Hsiu-Chiung, Y.; Friedman, P.; Johnson, C.A.; Dennis, E.A. A specific human lysophospholipase: cDNA cloning, tissue distribution and kinetic characterization (1999), Biochim. Biophys. Acta, 1437, 157-169.
[Toyoda 1999] Toyoda, T.; Sugimoto, H.; Yamashita, S. Sequence, expression in Escherichia coli, and characterizatiom of lysophospholipase II (1999), Biochim. Biophys. Acta, 1437, 182-193.
[Ackerman 1993] Ackerman, S.J.; Corrette, S.E.; Rosenberg, H.F.; Bennett, J.C.; Mastrianni, D.M.; Nicholson-Weller, A.; Weller, P.F.; Chin, D.T.; Tenen, D.G. Molecular cloning and characterization of human eosinophil Charcot-Leyden crystal protein (lysophospholipase) (1993), J. Immunol., 150, 456-468.
[Delagebeaudeuf 1998] Delagebeaudeuf, C.; Gassama-Diagne, A.; Nauze, M.; Ragab, A.; Li, R.Y.; Capdevielle, J.; Ferrara, P.; Fauvel, J.; Chap, H. Biochemical characterization and cloning of guinea pig intestinal phospholipase B (1998), Ann. N. Y. Acad. Sci., 859, 192-193.
[Gross 1991] Gross, R.W. Purification of lysophospholipase and lysophospholipase-transacylase from rabbit myocardium (1991), Methods Enzymol., 197, 475-482.
[Sugimoto 1994] Sugimoto, H.; Yamashita, S. Purification, characterization, and inhibition by phosphatidic acid of lysophospholipase transacylase from rat liver (1994), J. Biol. Chem., 269, 6252-6258.
[Sunaga 1995] Sunaga, H.; Sugimoto, H.; Nagamachi, Y.; Yamashita, S. Purification and properties of lysophospholipase isoenzymes from pig gastric mucosa (1995), Biochem. J., 308, 551-557.
[Prabhakaran 1996] Prabhakaran, K.; Harris, E.B.; Randhawa, B. Properties of lysophospholipase in Mycobacterium leprae (1996), J. Basic Microbiol., 36, 341-349.
[Pind 1991] Pind, S.; Kuksis, A. Further characterization of a novel phospholipase B (phospholipase A2 - lysophospholipase) from intestinal brush-border membranes (1991), Biochem. Cell Biol., 69, 346-357.
[Takahashi 1991] Takahashi, M.; Banno, Y.; Shikano, Y.; Mori, S.; Nozawa, Y. Purification and characterization of lysophospholipase-transacylase of pathogenic fungus Candida albicans (1991), Biochim. Biophys. Acta, 1082, 161-169.
[Zhang 1988] Zhang, Y.; Dennis, E.A. Purification and characterization of a lysophospholipase from a macrophage-like cell line P388D1 (1988), J. Biol. Chem., 263, 9965-9972.
[Ottolenghi 2002] Ottolenghi, A.; Rowland, J.T. Phospholipase and lysophospholipase activity of rat eosinophil leukocytes (2002), Arch. Biochem. Biophys., 406, 190-202.
[Tamura 2004] Tamura, M.; Ajayi, T.; Allmond, L.R.; Moriyama, K.; Wiener-Kronish, J.P.; Sawa, T. Lysophospholipase A activity of Pseudomonas aeruginosa type III secretory toxin ExoU (2004), Biochem. Biophys. Res. Commun., 316, 323-331.
[Chen 2000] Chen, S.C.; Wright, L.C.; Golding, J.C.; Sorrell, T.C. Purification and characterization of secretory phospholipase B, lysophospholipase and lysophospholipase/transacylase from a virulent strain of the pathogenic fungus Cryptococcus neoformans (2000), Biochem. J., 347, 431-439.
[Baker 2000] Baker, R.R.; Chang, H.y. A metabolic path for the degradation of lysophosphatidic acid, an inhibitor of lysophosphatidylcholine lysophospholipase, in neuronal nuclei of cerebral cortex (2000), Biochim. Biophys. Acta, 1483, 58-68.
[Wang 2000] Wang, A.; Johnson, C.A.; Jones, Y.; Ellisman, M.H.; Dennis, E.A. Subcellular localization and PKC-dependent regulation of the human lysophospholipase A/acyl-protein thioesterase in WISH cells (2000), Biochim. Biophys. Acta, 1484, 207-214.
[Coe 2003] Coe, J.G.S.; Wilson, C.F.; Sorrell, T.C.; Latouche, N.G.; Wright, L.C. Cloning of CnLYSO1, a novel extracellular lysophospholipase of the pathogenic fungus Cryptococcus neoformans (2003), Gene, 316, 67-78.
[Flieger 2002] Flieger, A.; Neumeister, B.; Cianciotto, N.P. Characterization of the gene encoding the major secreted lysophospholipase A of Legionella pneumophila and its role in detoxification of lysophosphatidylcholine (2002), Infect. Immun., 70, 6094-6106.
[Flieger 2001] Flieger, A.; Gong, S.; Faigle, M.; Stevanovic, S.; Cianciotto, N.P.; Neumeister, B. Novel lysophospholipase A secreted by Legionella pneumophila (2001), J. Bacteriol., 183, 2121-2124.
[Farn 2001] Farn, J.L.; Strugnell, R.A.; Hoyne, P.A.; Michalski, W.P.; Tennent, J.M. Molecular characterization of a secreted enzyme with phospholipase B activity from Moraxella bovis (2001), J. Bacteriol., 183, 6717-6720.
[Alasnier 2000] Alasnier, C.; Gandemer, G. Activities of phospholipases A and lysophospholipases in glycolytic and oxidative skeletal muscles in the rabbit (2000), J. SCI. FOOD AGRIC., 80, 698-704.
[Quistad 2004] Quistad, G.B.; Casida, J.E. Lysophospholipase inhibition by organophosphorus toxicants (2004), Toxicol. Appl. Pharmacol., 196, 319-326.
[Shanado 2004] Shanado, Y.; Kometani, M.; Uchiyama, H.; Koizumi, S.; Teno, N. Lysophospholipase I identified as a ghrelin deacylation enzyme in rat stomach (2004), Biochem. Biophys. Res. Commun., 325, 1487-1494.
[Taniyama 2005] Taniyama, Y.; Fuse, H.; Satomi, T.; Tozawa, R.; Yasuhara, Y.; Shimakawa, K.; Shibata, S.; Hattori, M.; Nakata, M.; Taketomi, S. Loss of lysophospholipase 3 increases atherosclerosis in apolipoprotein E-deficient mice (2005), Biochem. Biophys. Res. Commun., 330, 104-110.
[Wright 2004] Wright, L.C.; Payne, J.; Santangelo, R.T.; Simpanya, M.F.; Chen, S.C.; Widmer, F.; Sorrell, T.C. Cryptococcal phospholipases: a novel lysophospholipase discovered in the pathogenic fungus Cryptococcus gattii (2004), Biochem. J., 384, 377-384.
[Lo 2005] Lo, Y.C.; Lin, S.C.; Shaw, J.F.; Liaw, Y.C. Substrate specificities of Escherichia coli thioesterase I/protease I/lysophospholipase L1 are governed by its switch loop movement (2005), Biochemistry, 44, 1971-1979.
[Flieger 2004] Flieger, A.; Rydzewski, K.; Banerji, S.; Broich, M.; Heuner, K. Cloning and characterization of the gene encoding the major cell-associated phospholipase A of Legionella pneumophila, plaB, exhibiting hemolytic activity (2004), Infect. Immun., 72, 2648-2658.
[Broich 2006] Broich, M.; Rydzewski, K.; McNealy, T.L.; Marre, R.; Flieger, A. The global regulatory proteins LetA and RpoS control phospholipase A, lysophospholipase A, acyltransferase, and other hydrolytic activities of Legionella pneumophila JR32 (2006), J. Bacteriol., 188, 1218-1226.
[Hirano 2004] Hirano, K.; Matsui, H.; Tanaka, T.; Matsuura, F.; Satouchi, K.; Koike, T. Production of 1,2-didocosahexaenoyl phosphatidylcholine by bonito muscle lysophosphatidylcholine/transacylase (2004), J. Biochem., 136, 477-483.
[Gauster 2005] Gauster, M.; Rechberger, G.; Sovic, A.; Horl, G.; Steyrer, E.; Sattler, W.; Frank, S. Endothelial lipase releases saturated and unsaturated fatty acids of high density lipoprotein phosphatidylcholine (2005), J. Lipid Res., 46, 1517-1525.
[Douard 2004] Douard, V.; Gassama-Diagne, A.; Hermier, D.; Blesbois, E. Activity of phospholipases A and lysophospholipase in turkey semen and oviducal fluid (2004), Poult. Sci., 83, 1385-1393.
[Jones 2007] Jones, P.M.; Turner, K.M.; Djordjevic, J.T.; Sorrell, T.C.; Wright, L.C.; George, A.M. Role of conserved active site residues in catalysis by phospholipase B1 from Cryptococcus neoformans (2007), Biochemistry, 46, 10024-10032.
[Koehler 2006] Koehler, G.A.; Brenot, A.; Haas-Stapleton, E.; Agabian, N.; Deva, R.; Nigam, S. Phospholipase A2 and phospholipase B activities in fungi (2006), Biochim. Biophys. Acta, 1761, 1391-1399.
[Lee 2007] Lee, L.; Liaw, Y.; Lee, Y.; Shaw, J. Enhanced preference for pi-bond containing substrates is correlated to Pro110 in the substrate-binding tunnel of Escherichia coli thioesterase I/protease I/lysophospholipase L1 (2007), Biochim. Biophys. Acta, 1774, 959-967.
[Fujino 2006] Fujino, S.; Akiyama, D.; Akaboshi, S.; Fujita, T.; Watanabe, Y.; Tamai, Y. Purification and characterization of phospholipase B from Candida utilis (2006), Biosci. Biotechnol. Biochem., 70, 377-386.
[Wright 2007] Wright, L.C.; Santangelo, R.M.; Ganendren, R.; Payne, J.; Djordjevic, J.T.; Sorrell, T.C. Cryptococcal lipid metabolism: phospholipase B1 is implicated in transcellular metabolism of macrophage-derived lipids (2007), Eukaryot. Cell, 6, 37-47.
[Fan 2007] Fan, J.; Yang, W.; Brindley, P.J. Lysophospholipase from the human blood fluke, Schistosoma japonicum (2007), Int. J. Infect. Dis., 12, 143-151.
[Kwatia 2007] Kwatia, M.A.; Doyle, C.B.; Cho, W.; Enhorning, G.; Ackerman, S.J. Combined activities of secretory phospholipases and eosinophil lysophospholipases induce pulmonary surfactant dysfunction by phospholipid hydrolysis (2007), J. Allergy Clin. Immunol., 119, 838-847.
[Ng 2006] Ng, C.K.; Obando, D.; Widmer, F.; Wright, L.C.; Sorrell, T.C.; Jolliffe, K.A. Correlation of antifungal activity with fungal phospholipase inhibition using a series of bisquaternary ammonium salts (2006), J. Med. Chem., 49, 811-816.
[Ganendren 2006] Ganendren, R.; Carter, E.; Sorrell, T.; Widmer, F.; Wright, L. Phospholipase B activity enhances adhesion of Cryptococcus neoformans to a human lung epithelial cell line (2006), Microbes Infect., 8, 1006-1015.
[Shiell 2007] Shiell, B.J.; Tachedjian, M.; Bruce, K.; Beddome, G.; Farn, J.L.; Hoyne, P.A.; Michalski, W.P. Expression, purification and characterization of recombinant phospholipase B from Moraxella bovis with anomalous electrophoretic behavior (2007), Protein Expr. Purif., 55, 262-272.
[Read 2007] Read, D.J.; Langford, L.; Barbour, H.R.; Forshaw, P.J.; Glynn, P. Phospholipase B activity and organophosphorus compound toxicity in cultured neural cells (2007), Toxicol. Appl. Pharmacol., 219, 190-195.
[Xu 2009] Xu, S.; Zhao, L.; Larsson, A.; Venge, P. The identification of a phospholipase B precursor in human neutrophils (2009), FEBS J., 276, 175-186.
[Banerji 2008] Banerji, S.; Aurass, P.; Flieger, A. The manifold phospholipases A of Legionella pneumophila - identification, export, regulation, and their link to bacterial virulence (2008), Int. J. Med. Microbiol., 298, 169-181.
[Kienesberger 2008] Kienesberger, P.C.; Lass, A.; Preiss-Landl, K.; Wolinski, H.; Kohlwein, S.D.; Zimmermann, R.; Zechner, R. Identification of an Insulin-regulated Lysophospholipase with homology to neuropathy target esterase (2008), J. Biol. Chem., 283, 5908-5917.
[Chandrayan 2008] Chandrayan, S.K.; Dhaunta, N.; Guptasarma, P. Expression, purification, refolding and characterization of a putative lysophospholipase from Pyrococcus furiosus: retention of structure and lipase/esterase activity in the presence of water-miscible organic solvents at high temperatures (2008), Protein Expr. Purif., 59, 327-333.
[Hou 2008] Hou, W.Y.; Long, D.X.; Wang, H.P.; Wang, Q.; Wu, Y.J. The homeostasis of phosphatidylcholine and lysophosphatidylcholine was not disrupted during tri-o-cresyl phosphate-induced delayed neurotoxicity in hens (2008), Toxicology, 252, 56-63.
[Yamashita 2009] Yamashita, A.; Tanaka, K.; Kamata, R.; Kumazawa, T.; Suzuki, N.; Koga, H.; Waku, K.; Sugiura, T. Subcellular localization and lysophospholipase/transacylation activities of human group IVC phospholipase A2 (cPLA2gamma) (2009), Biochim. Biophys. Acta, 1791, 1011-1022.
[Hsu 2009] Hsu, K.H.; Wang, S.Y.; Chu, F.H.; Shaw, J.F. Characterization and heterologous expression of a novel lysophospholipase gene from Antrodia cinnamomea (2009), J. Appl. Microbiol., 108, 1712-1722.
[Hung 2010] Hung, N.D.; Kim, M.R.; Sok, D.E. Purification and characterization of lysophospholipase C from pig brain (2010), Neurochem. Res., 35, 50-59.
[Hirano 2009] Hirano, T.; Kishi, M.; Sugimoto, H.; Taguchi, R.; Obinata, H.; Ohshima, N.; Tatei, K.; Izumi, T. Thioesterase activity and subcellular localization of acylprotein thioesterase 1/lysophospholipase 1 (2009), Biochim. Biophys. Acta, 1791, 797-805.
[Masayama 2010] Masayama, A.; Kato, S.; Terashima, T.; M?lgaard, A.; Hemmi, H.; Yoshimura, T.; Moriyama, R. Bacillus subtilis spore coat protein LipC is a phospholipase B (2010), Biosci. Biotechnol. Biochem., 74, 24-30.
[Soares 2010] Soares, D.A.; de Andrade, R.V.; Silva, S.S.; Bocca, A.L.; Soares Felipe, S.M.; Petrofeza, S. Extracellular Paracoccidioides brasiliensis phospholipase B involvement in alveolar macrophage interaction (2010), BMC Microbiol., 10, 241.
[Satou 2010] Satou, M.; Nishi, Y.; Yoh, J.; Hattori, Y.; Sugimoto, H. Identification and characterization of acyl-protein thioesterase 1/lysophospholipase I as a ghrelin deacylation/lysophospholipid hydrolyzing enzyme in fetal bovine serum and conditioned medium (2010), Endocrinology, 151, 4765-4775.
[Gao 2010] Gao, W.; Li, H.Y.; Xiao, S.; Chye, M.L. Acyl-CoA-binding protein 2 binds lysophospholipase 2 and lysoPC to promote tolerance to cadmium-induced oxidative stress in transgenic Arabidopsis (2010), Plant J., 62, 989-1003.
[Cui 2012] Cui, Z.; Wang, Y.; Pham, B.P.; Ping, F.; Pan, H.; Cheong, G.W.; Zhang, S.; Jia, B. High level expression and characterization of a thermostable lysophospholipase from Thermococcus kodakarensis KOD1 (2012), Extremophiles, 16, 619-625.
[Pride 2014] Pride, A.C.; Guan, Z.; Trent, M.S. Characterization of the Vibrio cholerae VolA surface-exposed lipoprotein lysophospholipase (2014), J. Bacteriol., 196, 1619-1626.
[Karamitros 2014] Karamitros, C.S.; Konrad, M. Human 60-kDa lysophospholipase contains an N-terminal L-asparaginase domain that is allosterically regulated by L-asparagine (2014), J. Biol. Chem., 289, 12962-12975.
[Zhang 2013] Zhang, F.; Liang, P.; Chen, W.; Wang, X.; Hu, Y.; Liang, C.; Sun, J.; Huang, Y.; Li, R.; Li, X.; Xu, J.; Yu, X. Stage-specific expression, immunolocalization of Clonorchis sinensis lysophospholipase and its potential role in hepatic fibrosis (2013), Parasitol. Res., 112, 737-749.
[Kovacic 2013] Kovacic, F.; Granzin, J.; Wilhelm, S.; Kojic-Prodic, B.; Batra-Safferling, R.; Jaeger, K.E. Structural and functional characterisation of TesA - a novel lysophospholipase A from Pseudomonas aeruginosa (2013), PLoS ONE, 8, e69125.
[Yamaura 2018] Yamaura, S.; Sakasegawa, S.; Koguma, E.; Ueda, S.; Kayamori, Y.; Sugimori, D.; Karasawa, K. Novel enzymatic method for assaying Lp-PLA2 in serum (2018), Clin. Chim. Acta, 481, 184-188 .
[Sharma 2018] Sharma, A.; Meena, K.; Kanwar, S. Molecular characterization and bioinformatics studies of a lipase from Bacillus thermoamylovorans BHK67 (2018), Int. J. Biol. Macromol., 107, 2131-2140 .
[Liu 2016] Liu, N.N.; Liu, Z.S.; Hu, P.; Zhang, Y.; Lu, S.Y.; Li, Y.S.; Yang, Y.J.; Zhang, D.S.; Zhou, Y.; Ren, H.L. Full-length cDNA cloning, molecular characterization and differential expression analysis of lysophospholipase I from Ovis aries (2016), Int. J. Mol. Sci., 17, E1206 .
[Zhu 2017] Zhu, H.; Liu, P.; Du, J.; Wang, J.; Jing, Y.; Zhang, J.; Gu, W.; Wang, W.; Meng, Q. Identification of lysophospholipase protein from Spiroplasma eriocheiris and verification of its function (2017), Microbiology, 163, 175-184 .
[Zhou 2017] Zhou, L.; Shi, M.; Zhao, L.; Lin, Z.; Tang, Z.; Sun, H.; Chen, T.; Lv, Z.; Xu, J.; Huang, Y.; Yu, X. Clonorchis sinensis lysophospholipase A upregulates IL-25 expression in macrophages as a potential pathway to liver fibrosis (2017), Parasit. Vectors, 10, 295 .
[Zhou 2016] Zhou, L.; Shang, M.; Shi, M.; Zhao, L.; Lin, Z.; Chen, T.; Wu, Y.; Tang, Z.; Sun, H.; Yu, J.; Huang, Y.; Yu, X. Clonorchis sinensis lysophospholipase inhibits TGF-beta1-induced expression of pro-fibrogenic genes through attenuating the activations of Smad3, JNK2, and ERK1/2 in hepatic stellate cell line LX-2 (2016), Parasitol. Res., 115, 643-650 .